MNXR206806: reaction in the MetaNetX namespace

Reaction: R total 2 carnitine (MNXM1563869) [side 1] = R total 2 carnitine (MNXM1563869) [side 2]
Mass and charge balanced. Transport between compartments.
Compounds:
- R total 2 carnitine (MNXM1563869; vmhM:Rtotal2crn), C8H14NO4*, charge 0, SMILES [*]C(=O)O[C@H](CC(=O)[O-])C[N+](C)(C)C

The same reaction in each source database:
- VMH RTOTAL2CRNt: R total 2 carnitine [cytosol] => R total 2 carnitine [mitochondrion]
